Organism: Caldicellulosiruptor bescii (strain ATCC BAA-1888 / DSM 6725 / KCTC 15123 / Z-1320) (Anaerocellum thermophilum)

Sub-pathway: S-adenosyl-L-methionine from L-methionine
Step 1 of 1: S-adenosylmethionine synthase, gene metK (Athe_0686), UniProt B9MQ10, EC 2.5.1.6
  L-methionine + ATP + H2O = S-adenosyl-L-methionine + phosphate + diphosphate [RHEA:21080]
  Cofactors: Mg(2+), K(+)
  Location: Cytoplasm
  Evidence for the pathway: by sequence model

Pathway: S-adenosyl-L-methionine biosynthesis (amino-acid biosynthesis) in Caldicellulosiruptor bescii (strain ATCC BAA-1888 / DSM 6725 / KCTC 15123 / Z-1320) (Anaerocellum thermophilum).
